CDP-diacylglycerol biosynthesis in Xylella fastidiosa (strain M12)

Class: Phospholipid metabolism

Sub-pathway: CDP-diacylglycerol from sn-glycerol 3-phosphate
Step 1 of 3: Glycerol-3-phosphate acyltransferase, gene plsB (Xfasm12_0345), UniProt B0U229, EC 2.3.1.15
  sn-glycerol 3-phosphate + an acyl-CoA = a 1-acyl-sn-glycero-3-phosphate + CoA [RHEA:15325]
  Location: Cell inner membrane; Peripheral membrane protein; Cytoplasmic side
  Evidence for the pathway: by sequence model
